Bax (BCL2-associated X protein)
Mus musculus, PhosphoSitePlus regulatory sites

Protein type: Apoptosis; Membrane protein, integral; Mitochondrial; Tumor suppressor
UniProt: Q07813

Modified sites with a known effect (1):
- S184 phosphorylation: VAGVLTAsLTIWKKM | domain TM | function: molecular association, regulation; intracellular localization | process: apoptosis, inhibited | protein binding: MCL1 (induced); Bcl-xL (induced) | PMID 14766748
